2,2-dichloroacetyl chloride
Mus musculus, Comparative Toxicogenomics Database, MeSH C053063

2,2-dichloroacetyl chloride results in increased expression of mRNA:
- Casp3, Keap1, Nos2, Rela, Tnf (PMID 32073640)

2,2-dichloroacetyl chloride results in increased expression of protein:
- Keap1, Nos2, Rela, Tnf (PMID 32073640)

2,2-dichloroacetyl chloride results in decreased expression of mRNA:
- Hmox1, Nfe2l2 (PMID 32073640)

2,2-dichloroacetyl chloride results in decreased expression of protein:
- Hmox1, Nfe2l2 (PMID 32073640)

2,2-dichloroacetyl chloride results in increased expression of protein modified form:
- Rela (PMID 32073640)

Interactions in context:
- 2-tert-butylhydroquinone inhibits the reaction [2,2-dichloroacetyl chloride results in increased expression of CASP3 mRNA] (PMID 32073640)
- 2-tert-butylhydroquinone inhibits the reaction [2,2-dichloroacetyl chloride results in decreased expression of HMOX1 mRNA] (PMID 32073640)
- 2-tert-butylhydroquinone inhibits the reaction [2,2-dichloroacetyl chloride results in decreased expression of HMOX1 protein] (PMID 32073640)
- 2-tert-butylhydroquinone inhibits the reaction [2,2-dichloroacetyl chloride results in increased expression of KEAP1 mRNA] (PMID 32073640)
- 2-tert-butylhydroquinone inhibits the reaction [2,2-dichloroacetyl chloride results in increased expression of KEAP1 protein] (PMID 32073640)
- 2-tert-butylhydroquinone inhibits the reaction [2,2-dichloroacetyl chloride results in decreased expression of NFE2L2 mRNA] (PMID 32073640)
- 2-tert-butylhydroquinone inhibits the reaction [2,2-dichloroacetyl chloride results in decreased expression of NFE2L2 protein] (PMID 32073640)
- 2-tert-butylhydroquinone inhibits the reaction [2,2-dichloroacetyl chloride results in increased expression of NOS2 mRNA] (PMID 32073640)
- 2-tert-butylhydroquinone inhibits the reaction [2,2-dichloroacetyl chloride results in increased expression of NOS2 protein] (PMID 32073640)
- 2-tert-butylhydroquinone inhibits the reaction [2,2-dichloroacetyl chloride results in increased expression of RELA mRNA] (PMID 32073640)
- 2-tert-butylhydroquinone inhibits the reaction [2,2-dichloroacetyl chloride results in increased expression of RELA protein] (PMID 32073640)
- 2-tert-butylhydroquinone inhibits the reaction [2,2-dichloroacetyl chloride results in increased expression of TNF mRNA] (PMID 32073640)
- 2-tert-butylhydroquinone inhibits the reaction [2,2-dichloroacetyl chloride results in increased expression of TNF protein] (PMID 32073640)
